Bckdhb: innate immunity interactions
Curated in InnateDB. Organism: Mus musculus.

Stat4 interacts with Bckdhb (transcriptional regulation; Bckdhb dna). chromatin immunoprecipitation array, CD4-positive helper T cell, PMID 19710469